Organism: Listeria innocua serovar 6a (strain ATCC BAA-680 / CLIP 11262)

Sub-pathway: L-seryl-tRNA(Sec) from L-serine and tRNA(Sec)
Step 1 of 1: Serine--tRNA ligase, gene serS (lin2890), UniProt Q926Z9, EC 6.1.1.11
  tRNA(Ser) + L-serine + ATP = L-seryl-tRNA(Ser) + AMP + diphosphate + H(+) [RHEA:12292]
  tRNA(Sec) + L-serine + ATP = L-seryl-tRNA(Sec) + AMP + diphosphate + H(+) [RHEA:42580]
  Location: Cytoplasm
  Function: Catalyzes the attachment of serine to tRNA(Ser). Is also able to aminoacylate tRNA(Sec) with serine, to form the misacylated tRNA L-seryl-tRNA(Sec), which will be further converted into selenocysteinyl-tRNA(Sec).
  Evidence for the pathway: by sequence model

Pathway: selenocysteinyl-tRNA(Sec) biosynthesis (aminoacyl-trna biosynthesis) in Listeria innocua serovar 6a (strain ATCC BAA-680 / CLIP 11262).
